# 2,4-diacetamido-2,4,6-trideoxy-beta-L-gulose transferase
KEGG ortholog K24284
Symbol: elg4
EC: 2.5.1.-

## Reactions catalysed
2,4-Diacetamido-2,4,6-trideoxy-beta-L-gulose + Phosphoenolpyruvate + H2O <=> 5,7-Diacetamido-3,5,7,9-tetradeoxy-L-glycero-D-galacto-non-2-ulosonic acid + Orthophosphate (R12565)

## Pathways
O-Antigen nucleotide sugar biosynthesis (map00541)
Metabolic pathways (map01100)
Biosynthesis of nucleotide sugars (map01250)

## Modules
CMP-8eLeg5Ac7Ac biosynthesis, UDP-GlcNAc => CMP-8eLeg5Ac7Ac (M01008)

## Cross-references
COG: COG2089

## References
Perepelov AV et al. Structure of the O-antigen and characterization of the O-antigen gene cluster of Escherichia coli O108 containing 5,7-diacetamido-3,5,7,9-tetradeoxy-L-glycero-D-galacto-non-2-ulosonic (8-epilegionaminic) acid. Biochemistry (Mosc) 75:19-24 (2010) doi:10.1134/s0006297910010037
DebRoy C et al. Comparison of O-Antigen Gene Clusters of All O-Serogroups of Escherichia coli and Proposal for Adopting a New Nomenclature for O-Typing. PLoS One 11:e0147434 (2016) doi:10.1371/journal.pone.0147434
